Minimally oxidized LDL induces TLR4-dependent lipoprotein uptake by macrophages
Toll-like Receptor-4 and Lipoprotein Accumulation in Macrophages. Yury I. Miller, et al. Trends Cardiovasc Med. ;19(7):227-232. PMC2854673, Figure 1

Minimally oxidized LDL induces TLR4-dependent lipoprotein uptake by macrophages. Polyoxygenated CE hydroperoxides, with a generic structure shown in the top-center portion of the Figure (n = 1 – 4), are responsible for cytoskeletal rearrangements induced by mmLDL in macrophages. The TLR4/MD-2 receptor complex is required for the cytoskeletal effects of mmLDL and OxCE. The TLR4-dependent signaling pathway involves recruitment of Syk, likely via the Syk N-terminal SH2 domain binding to a phospho-tyrosine in the C-terminal domain of TLR4, phosphorylation of Syk, with subsequent activation of Vav1, Ras, Raf, MEK1 and ERK1/2. Downstream from ERK1/2, Cdc42, Rac and paxillin are activated, inducing actin polymerization and robust plasma membrane ruffling as shown in the bottom-left image (green, F-actin; blue, nucleus). In addition, ERK1/2 mediates Rho activation, and mmLDL activates PI3K (in a TLR4-independent manner); both Rho and PI3K regulate ruffles closure into large endosomes. In the process of such a liquid phase uptake occurring in lipoprotein-rich environments, large quantities of lipoproteins become captured, including mmLDL and also native LDL and OxLDL. The result is the formation of lipid-laden macrophage foam cells, as the one shown in the bottom-right image (red, Oil Red O staining of intracellular neutral lipid). Note that this mechanism combines a specific receptor (TLR4) recognition of distinct oxidized lipid moieties in mmLDL and the non-specific macropinocytic uptake of a variety of lipoproteins present in the vicinity of a macrophage.

Automatic matches of the figure's words to Homo sapiens gene names (unchecked): TLR4, CD14, VAV1, SYK, RHO, CDC42
